Regulon: SdaR regulon
Organism: Pseudomonas entomophila L48
Source: RegPrecise 3
Regulator type: Transcription factor
Size: 3 genes in 2 operons
Method: comparative genomics reconstruction; positions are relative to the first gene's start codon
Biological process: Glucarate utilization; Galactarate utilization
Regulator family: GntR/Others
Regulator locus tag: PSEEN1737
Regulog: SdaR - Pseudomonadaceae

Regulated operons:
Operon COG579-sdaP
  Site: AATTAGTCTGACAACCT at -58 (score 5.2)
  COG579 (PSEEN1736): 2-hydroxyglutarate dehydrogenase
  sdaP (PSEEN1735): Predicted glucarate/galactarate transporter, MFS superfamily
Operon sdaR
  Site: GCATTGTCTGACAACCT at -39 (score 4.8)
  sdaR (PSEEN1737): Predicted regulator of D-glucarate/D-galactarate utilization, GntR family
